Tetrahydramethanopterin Biosynthesis in Methanosarcina acetivorans C2A
Subsystem of OptFlux repository model iVS941, a genome-scale metabolic model of Methanosarcina acetivorans C2A. It holds 14 reactions and 11 genes.
The model file names no subsystems; reactions are grouped by the subsystem or pathway that their identifiers have in BiGG, VMH, KEGG or MetaCyc, so a group may be only a fragment of its pathway.

reaction | equation | compartment | EC | gene rule | PMID
beta ribofuranosylaminobenzene 5 phosphate synthase | 4 Aminobenzoate + H + 5 Phospho alpha D ribose 1 diphosphate -> 4 B D ribofuranosyl aminobenzene 5 phosphate + CO2 + Diphosphate | cytosol | - | MA_RS01795 [MA0339] or MA_RS20900 [MA4006] | -
7 8 dihydropteroate synthase methanopterin | 6 hydroxymethyl dihydropterin pyrophosphate + 4 B D ribofuranosyl aminobenzene 5 phosphate -> 7 8 dihydropterin 6 ylmethyl 4 B D ribofuranosyl aminobenzene 5 phosphate + Diphosphate | cytosol | - | MA_RS10225 [MA1962] or MA_RS17855 [MA3419] | -
tetrahydromethanopterin synthesis reaction 9 | 7 8 dihydropterin 6 ylmethyl 4 B D ribofuranosyl aminobenzene 5 phosphate + coenzyme ferredoxin 420 2 reduced -> 7 8 dihydropterin 6 ylmethyl 1 4 aminophenyl 1 deoxy D ribitol 5 phosphate + coenzyme ferredoxin 420 2 oxidized | cytosol | - | - | -
tetrahydromethanopterin synthesis reaction 10 | 7 8 dihydropterin 6 ylmethyl 1 4 aminophenyl 1 deoxy D ribitol 5 phosphate + H2O -> 7 8 dihydropterin 6 ylmethyl 1 4 aminophenyl 1 deoxy D ribitol + Phosphate | cytosol | - | - | -
tetrahydromethanopterin synthesis reaction 11 | 7 8 dihydropterin 6 ylmethyl 1 4 aminophenyl 1 deoxy D ribitol + 5 Phospho alpha D ribose 1 diphosphate -> 7 8 dihydropterin 6 ylmethyl 1 4 aminophenyl 1 deoxy 5 [1 A D ribofuranosyl 5 phosphate] D ribitol + Diphosphate | cytosol | - | - | -
tetrahydromethanopterin synthesis reaction 12 | ATP + 7 8 dihydropterin 6 ylmethyl 1 4 aminophenyl 1 deoxy 5 [1 A D ribofuranosyl 5 phosphate] D ribitol -> ADP + 7 8 dihydropterin 6 ylmethyl 1 4 aminophenyl 1 deoxy 5 [1 A D ribofuranosyl 5 diphosphate] D ribitol | cytosol | - | - | -
tetrahydromethanopterin synthesis reaction 13 | ATP + 7 8 dihydropterin 6 ylmethyl 1 4 aminophenyl 1 deoxy 5 [1 A D ribofuranosyl 5 diphosphate] D ribitol -> ADP + 7 8 dihydropterin 6 ylmethyl 1 4 aminophenyl 1 deoxy 5 [1 A D ribofuranosyl 5 triphosphate] D ribitol | cytosol | - | - | -
tetrahydromethanopterin synthesis reaction 14 | S 2 Hydroxyglutarate + 7 8 dihydropterin 6 ylmethyl 1 4 aminophenyl 1 deoxy 5 [1 A D ribofuranosyl 5 triphosphate] D ribitol -> didemethylated 7 8 dihydromethanopterin + Diphosphate | cytosol | - | - | -
tetrahydromethanopterin synthesis reaction 15 | S Adenosyl L methionine + didemethylated 7 8 dihydromethanopterin -> S Adenosyl L homocysteine + H + monomethylated 7 8 dihydromethanoterin | cytosol | - | - | -
tetrahydromethanopterin synthesis reaction 16 | S Adenosyl L methionine + monomethylated 7 8 dihydromethanoterin -> S Adenosyl L homocysteine + H + 7 8 dihydromethanopterin | cytosol | - | - | -
dihydromethanoterin reductase | coenzyme ferredoxin 420 2 reduced + 7 8 dihydromethanopterin -> coenzyme ferredoxin 420 2 oxidized + 5 6 7 8 tetrahydromethanopterin | cytosol | - | - | -
GTP cyclohydrolase III | GTP + 2 H2O -> Formate + H + triaminopyrimidine triphosphate | cytosol | - | MA_RS07075 [MA1362] or MA_RS07085 [MA1364] or MA_RS08380 [MA1613] or MA_RS10130 [MA1943] or MA_RS14815 [MA2826] or MA_RS19300 [MA3704] or MA_RS22485 [MA4306] | -
triaminopyrimidine triphosphate phosphomutase | triaminopyrimidine triphosphate -> 7 8 dihydronepterin 2 3 cyclicphosphate + H2O + Diphosphate | cytosol | - | - | -
7 8 dihydronepterin 2 3 cyclicphosphate hydrolase | 7 8 dihydronepterin 2 3 cyclicphosphate + H2O -> Dihydroneopterin monophosphate + H | cytosol | - | - | -

Genes: MA_RS01795, MA_RS20900, MA_RS10225, MA_RS17855, MA_RS07075, MA_RS07085, MA_RS08380, MA_RS10130, MA_RS14815, MA_RS19300, MA_RS22485